Activation of BID and translocation to mitochondria

Organism: Homo sapiens
Source: Reactome R-HSA-75108; GO: positive regulation of protein localization to mitochondrion (GO:1903749)

Parent pathway: Intrinsic Pathway for Apoptosis

BID may promote cell death by activating BAX and BAK while inactivating anti-apoptotic proteins. The engagement of cell surface receptors activates the caspase-8, a heterodimer, that cleaves BID in its amino terminal region. This particular event may act as a link between Extrinsic (caspase 8/10 dependent) and Intrinsic (Bcl-2 inhibitable) pathways although some evidences from mouse genetic experiments suggest the contrary. It has been suggested that the death signals from the extrinsic or death receptor pathway may get amplified by the mechanisms of intrinsic pathway and that this functional loop may be enabled by the molecules like tBID (truncated BID).
Cleavage of BID to tBID can also be achieved by Granzyme B. The truncated protein is myristoylated and translocates to mitochondria.
References, PMID: 9727492, 14634621

Steps in order:

Reaction 1: Caspase-8 activates BID by cleavage
The caspase 8 -mediated cleavage of cytosolic, inactive p22 BID at internal Asp sites yields a major p15 and minor p13 and p11 fragments. After myristoylation, tBID translocates to mitochondria as an integral membrane protein.
Inputs: BID(1-195)
Outputs: BID(61-195)
Location: cytosol
Catalyst: active caspase-8, cysteine-type endopeptidase activity (active unit: Caspase-8 dimer) (EC 3.4.22.-)
Where:
  active caspase-8 = complex of 2 Caspase-8 dimer
  Caspase-8 dimer = complex of CASP8(385-479), CASP8(217-374)
References, PMID: 9873064, 12804595
Follows, from another pathway: Caspase-8 processing in the DISC (in Ligand-dependent caspase activation); TP53 stimulates BID gene expression (in TP53 Regulates Transcription of Genes Involved in Cytochrome C Release)
Leads to: step 3
Leads on, in another pathway, to: tBID binds to inactive BAX protein (in Activation, translocation and oligomerization of BAX)

Reaction 2: Granzyme-B activates BID by cleavage
GZMB (granzyme B) cleaves BID to produce a p15 truncated form of BID (tBID) (Alimonti et al. 2001).
Inputs: BID(1-195)
Outputs: BID(61-195)
Location: cytosol
Catalyst: GZMB, serine-type endopeptidase activity (EC 3.4.21.-)
References, PMID: 11114298
Follows, from another pathway: TP53 stimulates BID gene expression (in TP53 Regulates Transcription of Genes Involved in Cytochrome C Release)
Leads to: step 3
Leads on, in another pathway, to: tBID binds to inactive BAX protein (in Activation, translocation and oligomerization of BAX)

Reaction 3: Myristoylation of tBID by NMT1
After proteolytic activation, tBID is myristoylated by NMT-1 at an exposed glycine. N-myristoylation may enable the activated tBID to associate with the lipid components of the mitochondrial membrane.
Inputs: BID(61-195)
Outputs: MYS-BID(61-195)
Location: cytosol
Catalyst: NMT1, myristoyltransferase activity (EC 2.3.1)
Where:
  MYS-BID(61-195): with myristoylated residue
References, PMID: 11099414
Leads to: step 4

Reaction 4: Translocation of tBID to mitochondria
N-myristoylation targets tBID to the mitochondrial outer membrane (Zha et al. 2000).
Inputs: MYS-BID(61-195) [cytosol]
Outputs: MYS-BID(61-195) [mitochondrial outer membrane]
References, PMID: 11099414
Leads on, in another pathway, to: BH3 only proteins associate with and inactivate anti-apoptotic BCL-XL (in BH3-only proteins associate with and inactivate anti-apoptotic BCL-2 members); Sequestration of tBID by BCL-2 (in BH3-only proteins associate with and inactivate anti-apoptotic BCL-2 members); Release of SMAC (DIABLO) from mitochondria (in Release of apoptotic factors from the mitochondria); tBID binds to inactive BAK protein (in Activation and oligomerization of BAK protein); BH3-only proteins associate with and inactivate anti-apoptotic BCL-2 (in BH3-only proteins associate with and inactivate anti-apoptotic BCL-2 members); Release of Cytochrome c from mitochondria (in Release of apoptotic factors from the mitochondria)

Participating genes (4): BID, CASP8, GZMB, NMT1